Clopidogrel Drug Metabolism Action Pathway (PW144869)

Organism: Homo sapiens
Category: Drug Action

Compounds and other labels in the diagram:
Clopidogrel